FADS3, fatty acid desaturase 3 (Homo sapiens)

Lipid-related gene in the LIPID MAPS Proteome Database (LMP001770). Gene ID 3995. UniProt Q9Y5Q0.

Synonyms: CYB5RP; LLCDL3
Alternate names: fatty acid desaturase 3; delta-9-desaturase; cytochrome b5-related protein; delta-9 fatty acid desaturase; linoleoyl-CoA desaturase (delta-9-desaturase)-like 3
Map Location: 11q12-q13.1
EC Number: 1.14.19.-
Summary: The protein encoded by this gene is a member of the fatty acid desaturase (FADS) gene family. Desaturase enzymes regulate unsaturation of fatty acids through the introduction of double bonds between defined carbons of the fatty acyl chain. FADS family members are considered fusion products composed of an N-terminal cytochrome b5-like domain and a C-terminal multiple membrane-spanning desaturase portion, both of which are characterized by conserved histidine motifs. This gene is clustered with family members FADS1 and FADS2 at 11q12-q13.1; this cluster is thought to have arisen evolutionarily from gene duplication based on its similar exon/intron organization. [provided by RefSeq, Jul 2008]
Similarity: Belongs to the fatty acid desaturase family.
Similarity: Contains 1 cytochrome b5 heme-binding domain.
Subcellular Location: Endoplasmic reticulum membrane {ECO
Tissue Specificity: Has been found in heart, liver, lung, uterus, and brainstem.
Reactome pathways: alpha-linolenic acid (ALA) metabolism; alpha-linolenic (omega3) and linoleic (omega6) acid metabolism; Linoleic acid (LA) metabolism; PPARA activates gene expression
GO function: heme binding (IEA); iron ion binding (IEA); oxidoreductase activity, acting on paired donors, with oxidation of a pair of donors resulting in the reduction of molecular oxygen to two molecules of water (IEA)
GO process: unsaturated fatty acid biosynthetic process (NAS)
GO component: endoplasmic reticulum (IEA); integral component of membrane (IEA); membrane (NAS)
Domains: Cytochrome b5-like heme/steroid binding domain; Fatty acid desaturase, type 1; Fatty acid/sphingolipid desaturase